NALF1-IT1 (Homo sapiens): relations recorded in Comparative Toxicogenomics Database

NALF1-IT1 is affected by benzo[e]pyrene [PMID 30157460]; methapyrilene [PMID 30157460]; silicon dioxide [PMID 34973136]; titanium dioxide [PMID 34973136].